SERPINB5: innate immunity interactions
Curated in InnateDB. Organism: Homo sapiens.

ISG15 interacts with SERPINB5 (physical association). affinity chromatography technology, PMID 16009940; unspecified method, epithelial cell, cervical cancer cell line, PMID 16009940
ISG15 physically interacts with SERPINB5 (physical interaction). coimmunoprecipitation, epithelial cell, cervical cancer cell line, PMID 16009940
SERPINB5 interacts with IRF6 (physical association; IRF6 dna). anti bait coimmunoprecipitation, epithelial cell, mammary epithelial cell line, PMID 16049006